Processing of Spz Network from the Drosophila Signaling Pathway (SBML model, repository KevinJChen/cellcollective)

Publication: PMID 23868318

A limited number of signalling pathways are involved in the specification of cell fate during the development of all animals. Several of these pathways were originally identified in Drosophila. To clarify their roles, and possible cross-talk, we have built a logical model for the nine key signalling pathways recurrently used in metazoan development. In each case, we considered the associated ligands, receptors, signal transducers, modulators, and transcription factors reported in the literature. Implemented using the logical modelling software GINsim, the resulting models qualitatively recapitulate the main characteristics of each pathway, in wild type as well as in various mutant situations (e.g. loss-of-function or gain-of-function). These models constitute pluggable modules that can be used to assemble comprehensive models of complex developmental processes. Moreover, these models of Drosophila pathways could serve as scaffolds for more complicated models of orthologous mammalian pathways. Comprehensive model annotations and GINsim files are provided for each of the nine considered pathways.

Compartments: extracellular; cytosol

Species
- Nec [extracellular]: symbol S_5; fixed. necrotic (Nec) gene codes for the serine protease inhibitor (Serpin) SPN43Ac UniProt ID: Q6V6F8 Gene Name: nec
- GramP_Bact [extracellular]: symbol S_9; fixed. Gram positive bacteria
- Pipe [extracellular]: symbol S_15; fixed. Heparan sulfate 2-O-sulfotransferase pipe UniProt ID: Q86BJ3
- DV_patterning [extracellular]: symbol S_16; fixed. This is an input node [1].
- Fungi [extracellular]: symbol S_19; fixed. Eukaryotic organism
- GramN_Bact [extracellular]: symbol S_23; fixed. Gram negative bacteria
- Easter [cytosol]: symbol S_1; initial 0; levels 0-1. Serine protease easter UniProt ID: P13582 Gene Name: Ea
- Spd [cytosol]: symbol S_2; initial 0; levels 0-1. Serine Protease Spheriod UniProt ID: Q04LF4
- PGRP_SA [cytosol]: symbol S_3; initial 0; levels 0-1. Peptidoglycan-recognition protein SA UniProt ID: Q9VYX7
- Psh [cytosol]: symbol S_4; initial 0; levels 0-1. protease PSH (Persephone) UniProt ID: Q9VWU1 Gene Name: psh Gene ID: 32832
- Grass [cytosol]: symbol S_6; initial 0; levels 0-1. Grass (Gram-positive specific serine protease) UniProt ID: Q9VB68 Gene Name: Grass
- Spz [cytosol]: symbol S_7; initial 0; levels 0-1. Protein spaetzle of the Toll pathway ligand UniProt ID: P48607
- Ndl [cytosol]: symbol S_8; initial 0; levels 0-1. Serine protease nudel UniProt ID: P98159
- GNBP1 [cytosol]: symbol S_10; initial 0; levels 0-1. GNBP Glucan Recognition Protein 1 UniProt ID: B4PJ04 Gene Name: GNBP1 Gene ID: 4
- Sphinx [cytosol]: symbol S_11; initial 0; levels 0-1. Serine protease Sphinx 1 UniProt ID: Q8IQ79
- Snk [cytosol]: symbol S_12; initial 0; levels 0-1. Serine protease Snake UniProt ID: P05049 Gene Name: Snk
- PGRP_SD [cytosol]: symbol S_13; initial 0; levels 0-1. Peptidoglycan-recognition protein SD UniProt ID: Q9VS97
- ModSP [cytosol]: symbol S_14; initial 0; levels 0-1. modular serine protease (modSP) UniProt ID: Q9VER6 Gene Name: mod SP Gene ID: 42032
- Viru_Fact [cytosol]: symbol S_17; initial 0; levels 0-1. Virulence Factor
- Spirit [cytosol]: symbol S_18; initial 0; levels 0-1. serine protease inhibitor response integrator UniProt ID: E6ZCQ9 Gene Name: Spirit Gene ID: 31797
- GNBP3 [cytosol]: symbol S_20; initial 0; levels 0-1. Gram-negative bacteria-binding protein 3 UniProt ID: Q9NHA8
- SPE [cytosol]: symbol S_21; initial 0; levels 0-1. Spatzle-processing enzyme (SPE) UniProt ID: Q9VCJ8
- Gd [cytosol]: symbol S_22; initial 0; levels 0-1. Serine Protease Gd (gastrulation defective) UniProt ID: O62589 Gene Name: gd
- DAP [cytosol]: symbol S_24; initial 0; levels 0-1. Diaminopimelic acid

Logical rules
- Easter [cytosol]: level 1 if S_12 = 1 and S_15 = 1; otherwise 0
   inputs: Snk [cytosol] (activates), Pipe [extracellular] (activates)
   Pipe in conjunction with Snk positively regulates Easter [1, 2, 3, 4]
- Spd [cytosol]: level 1 if S_6 = 1; otherwise 0
   inputs: Grass [cytosol] (activates)
   Grass positively regulates Spd [1, 2, 3].
- PGRP_SA [cytosol]: level 1 if S_9 = 1; otherwise 0
   inputs: GramP_Bact [extracellular] (activates)
   GramP_Bact activates PGRP_SA [1, 2, 3].
- Psh [cytosol]: level 1 if S_17 = 1 and not (S_5 = 1); otherwise 0
   inputs: Viru_Fact [cytosol] (activates), Nec [extracellular] (inhibits)
   Viru_fact positively regulates Psh [1, 2, 3, 4]. Nec inhibits Psh [1, 5].
- Grass [cytosol]: level 1 if S_14 = 1; otherwise 0
   inputs: ModSP [cytosol] (activates)
   ModSP positively regulates Grass [1]
- Spz [cytosol]: level 1 if S_21 = 1; otherwise 0
   inputs: SPE [cytosol] (activates)
   SPE positively regulates Spz [1, 2, 3, 4].
- Ndl [cytosol]: level 1 if S_16 = 1; otherwise 0
   inputs: DV_patterning [extracellular] (activates)
   DV_patterning activates Ndl [1]
- GNBP1 [cytosol]: level 1 if S_9 = 1; otherwise 0
   inputs: GramP_Bact [extracellular] (activates)
   GramP_Bact positively regulates GNBP1 [1]
- Sphinx [cytosol]: level 1 if S_6 = 1; otherwise 0
   inputs: Grass [cytosol] (activates)
   Grass positively regulates Sphinx [1]
- Snk [cytosol]: level 1 if S_22 = 1; otherwise 0
   inputs: Gd [cytosol] (activates)
   GD positively regulates Snk [1, 2, 3, 4].
- PGRP_SD [cytosol]: level 1 if S_24 = 1; otherwise 0
   inputs: DAP [cytosol] (activates)
   DAP activates PGRP_SD [1, 2].
- ModSP [cytosol]: level 1 if S_20 = 1 or S_3 = 1 or S_10 = 1 or S_13 = 1; otherwise 0
   inputs: GNBP1 [cytosol] (activates), GNBP3 [cytosol] (activates), PGRP_SA [cytosol] (activates), PGRP_SD [cytosol] (activates)
   PGRP_SD positively regulates ModSP [1]. PGRP_SA positively regulates ModSP [1, 2]. GNBP1 positively regulates ModSP [1, 2]. GNBP3 positively regulates ModSP [1, 2].
- Viru_Fact [cytosol]: level 1 if S_9 = 1 or S_19 = 1; otherwise 0
   inputs: GramP_Bact [extracellular] (activates), Fungi [extracellular] (activates)
   Fungi activates Viru_Fact [1]. GramP_Bact activates Viru_Fact [1].
- Spirit [cytosol]: level 1 if S_6 = 1; otherwise 0
   inputs: Grass [cytosol] (activates)
   Grass positively regulates Spirit [1, 2]
- GNBP3 [cytosol]: level 1 if S_19 = 1; otherwise 0
   inputs: Fungi [extracellular] (activates)
   Fungi activates GNBP3 [1]
- SPE [cytosol]: level 1 if S_18 = 1 or S_4 = 1 or S_1 = 1 or S_2 = 1 or S_11 = 1; otherwise 0
   inputs: Spirit [cytosol] (activates), Easter [cytosol] (activates), Psh [cytosol] (activates), Sphinx [cytosol] (activates), Spd [cytosol] (activates)
   Easter positively regulates SPE [1]. Psh positively regulates SPE [1]. Spd positively regulates SPE [1]. Sphinx positively regulates SPE [1]. Spirit positively regulates SPE [1]
- Gd [cytosol]: level 1 if S_8 = 1; otherwise 0
   inputs: Ndl [cytosol] (activates)
   Ndl positively regulates Gd [1, 2, 3].
- DAP [cytosol]: level 1 if S_23 = 1; otherwise 0
   inputs: GramN_Bact [extracellular] (activates)
   GramN_Bact negatively regulates Dap [1]